a ganglioside GA1 (d18:1(4E)) + UDP-N-acetyl-alpha-D-glucosamine = a ganglioside beta-D-GlcNAc-(1->6)-GA1(d18:1(4E)) + UDP + H(+)
Rhea reaction RHEA:80039

Participants:
- a ganglioside GA1 (d18:1(4E)) [β-D-Gal-(1→3)-β-D-GalNAc-(1→4)-β-D-Gal-(1→4)-β-D-Glc-(1↔1')-Cer]: CHEBI:27938; formula C45H79N2O23R, charge 0; SMILES *C(=O)N[C@@H](CO[C@@H]1O[C@H](CO)[C@@H](O[C@@H]2O[C@H](CO)[C@H](O[C@@H]3O[C@H](CO)[C@H](O)[C@H](O[C@@H]4O[C@H](CO)[C@H](O)[C@H](O)[C@H]4O)[C@H]3NC(C)=O)[C@H](O)[C@H]2O)[C@H](O)[C@H]1O)[C@H](O)/C=C/CCCCCCCCCCCCC
- UDP-N-acetyl-alpha-D-glucosamine [UDP-N-acetyl-α-D-glucosamine(2−)]: CHEBI:57705; formula C17H25N3O17P2, charge -2; SMILES CC(=O)N[C@H]1[C@@H](OP(=O)([O-])OP(=O)([O-])OC[C@H]2O[C@@H](n3ccc(=O)[nH]c3=O)[C@H](O)[C@@H]2O)O[C@H](CO)[C@@H](O)[C@@H]1O
- a ganglioside beta-D-GlcNAc-(1->6)-GA1(d18:1(4E)) [β-D-galactosyl-(1→3)-[N-acetyl-β-D-glucosaminyl-(1→6)]-N-acetyl-β-D-galactosaminyl-(1→4)-β-D-galactosyl-(1→4)-β-D-glucosyl-(1↔1')-Cer(d18:1(4E))]: CHEBI:231428; formula C53H92N3O28R, charge 0; SMILES *C(=O)N[C@@H](CO[C@@H]1O[C@H](CO)[C@@H](O[C@@H]2O[C@H](CO)[C@H](O[C@@H]3O[C@H](CO[C@@H]4O[C@H](CO)[C@@H](O)[C@H](O)[C@H]4NC(C)=O)[C@H](O)[C@H](O[C@@H]4O[C@H](CO)[C@H](O)[C@H](O)[C@H]4O)[C@H]3NC(C)=O)[C@H](O)[C@H]2O)[C@H](O)[C@H]1O)[C@H](O)/C=C/CCCCCCCCCCCCC
- UDP [UDP(3−)]: CHEBI:58223; formula C9H11N2O12P2, charge -3; SMILES O=c1ccn([C@@H]2O[C@H](COP(=O)([O-])OP(=O)([O-])[O-])[C@@H](O)[C@H]2O)c(=O)[nH]1
- H(+) [hydron]: CHEBI:15378; formula H, charge 1; SMILES [H+]
Reaction SMILES (left to right): *C(=O)N[C@@H](CO[C@@H]1O[C@H](CO)[C@@H](O[C@@H]2O[C@H](CO)[C@H](O[C@@H]3O[C@H](CO)[C@H](O)[C@H](O[C@@H]4O[C@H](CO)[C@H](O)[C@H](O)[C@H]4O)[C@H]3NC(C)=O)[C@H](O)[C@H]2O)[C@H](O)[C@H]1O)[C@H](O)/C=C/CCCCCCCCCCCCC.CC(=O)N[C@H]1[C@@H](OP(=O)([O-])OP(=O)([O-])OC[C@H]2O[C@@H](N3C=CC(=O)NC3=O)[C@H](O)[C@@H]2O)O[C@H](CO)[C@@H](O)[C@@H]1O>>*C(=O)N[C@@H](CO[C@@H]1O[C@H](CO)[C@@H](O[C@@H]2O[C@H](CO)[C@H](O[C@@H]3O[C@H](CO[C@@H]4O[C@H](CO)[C@@H](O)[C@H](O)[C@H]4NC(C)=O)[C@H](O)[C@H](O[C@@H]4O[C@H](CO)[C@H](O)[C@H](O)[C@H]4O)[C@H]3NC(C)=O)[C@H](O)[C@H]2O)[C@H](O)[C@H]1O)[C@H](O)/C=C/CCCCCCCCCCCCC.O=C1C=CN([C@@H]2O[C@H](COP(=O)([O-])OP(=O)([O-])[O-])[C@@H](O)[C@H]2O)C(=O)N1.[H+]
Status: preliminary, chemically balanced.
Specific form of: a ganglioside GA1 + UDP-N-acetyl-alpha-D-glucosamine = a ganglioside beta-D-GlcNAc-(1->6)-GA1 + UDP + H(+) (RHEA:69691)
